MNXR146952: nitrilase

Reaction: an aliphatic nitrile + 2 H2O = NH4(+) + a carboxylate
Not balanced or not checked.
EC numbers: 3.5.5.1 (nitrilase); 3.5.5.7 (aliphatic nitrilase)

The same reaction in each source database:
- MetaCyc 3.5.5.1-RXN: a nitrile + 2 H2O => a carboxylate + ammonium
- MetaCyc 3.5.5.7-RXN: an aliphatic nitrile + 2 H2O = a carboxylate + ammonium
